Curated chemical-gene interactions, Comparative Toxicogenomics Database (part 105 of 110)
Organism: Homo sapiens

- [NOG protein co-treated with Valproic Acid co-treated with the compound co-treated with 4-(5-benzo(1,3)dioxol-5-yl-4-pyridin-2-yl-1H-imidazol-2-yl)benzamide] results in increased expression of SMOC2 mRNA (PMID 27188386)
- [NOG protein co-treated with Valproic Acid co-treated with the compound co-treated with 4-(5-benzo(1,3)dioxol-5-yl-4-pyridin-2-yl-1H-imidazol-2-yl)benzamide] results in increased expression of SMPDL3A mRNA (PMID 27188386)
- [NOG protein co-treated with Valproic Acid co-treated with the compound co-treated with 4-(5-benzo(1,3)dioxol-5-yl-4-pyridin-2-yl-1H-imidazol-2-yl)benzamide] results in increased expression of SMPX mRNA (PMID 27188386)
- [NOG protein co-treated with Valproic Acid co-treated with the compound co-treated with 4-(5-benzo(1,3)dioxol-5-yl-4-pyridin-2-yl-1H-imidazol-2-yl)benzamide] results in increased expression of SMYD2 mRNA (PMID 27188386)
- [NOG protein co-treated with Valproic Acid co-treated with the compound co-treated with 4-(5-benzo(1,3)dioxol-5-yl-4-pyridin-2-yl-1H-imidazol-2-yl)benzamide] results in increased expression of SNAI2 mRNA (PMID 27188386)
- [NOG protein co-treated with Valproic Acid co-treated with the compound co-treated with 4-(5-benzo(1,3)dioxol-5-yl-4-pyridin-2-yl-1H-imidazol-2-yl)benzamide] results in increased expression of SNAP25 mRNA (PMID 27188386)
- [NOG protein co-treated with Valproic Acid co-treated with the compound co-treated with 4-(5-benzo(1,3)dioxol-5-yl-4-pyridin-2-yl-1H-imidazol-2-yl)benzamide] results in increased expression of SNCA mRNA (PMID 27188386)
- [NOG protein co-treated with Valproic Acid co-treated with the compound co-treated with 4-(5-benzo(1,3)dioxol-5-yl-4-pyridin-2-yl-1H-imidazol-2-yl)benzamide] results in increased expression of SNF8 mRNA (PMID 27188386)
- [NOG protein co-treated with Valproic Acid co-treated with the compound co-treated with 4-(5-benzo(1,3)dioxol-5-yl-4-pyridin-2-yl-1H-imidazol-2-yl)benzamide] results in increased expression of SNHG4 mRNA (PMID 27188386)
- [NOG protein co-treated with Valproic Acid co-treated with the compound co-treated with 4-(5-benzo(1,3)dioxol-5-yl-4-pyridin-2-yl-1H-imidazol-2-yl)benzamide] results in increased expression of SNX18 mRNA (PMID 27188386)
- [NOG protein co-treated with Valproic Acid co-treated with the compound co-treated with 4-(5-benzo(1,3)dioxol-5-yl-4-pyridin-2-yl-1H-imidazol-2-yl)benzamide] results in increased expression of SNX1 mRNA (PMID 27188386)
- [NOG protein co-treated with Valproic Acid co-treated with the compound co-treated with 4-(5-benzo(1,3)dioxol-5-yl-4-pyridin-2-yl-1H-imidazol-2-yl)benzamide] results in increased expression of SNX24 mRNA (PMID 27188386)
- [NOG protein co-treated with Valproic Acid co-treated with the compound co-treated with 4-(5-benzo(1,3)dioxol-5-yl-4-pyridin-2-yl-1H-imidazol-2-yl)benzamide] results in increased expression of SNX2 mRNA (PMID 27188386)
- [NOG protein co-treated with Valproic Acid co-treated with the compound co-treated with 4-(5-benzo(1,3)dioxol-5-yl-4-pyridin-2-yl-1H-imidazol-2-yl)benzamide] results in increased expression of SOAT1 mRNA (PMID 27188386)
- [NOG protein co-treated with Valproic Acid co-treated with the compound co-treated with 4-(5-benzo(1,3)dioxol-5-yl-4-pyridin-2-yl-1H-imidazol-2-yl)benzamide] results in increased expression of SORBS1 mRNA (PMID 27188386)
- [NOG protein co-treated with Valproic Acid co-treated with the compound co-treated with 4-(5-benzo(1,3)dioxol-5-yl-4-pyridin-2-yl-1H-imidazol-2-yl)benzamide] results in increased expression of SORCS3 mRNA (PMID 27188386)
- [NOG protein co-treated with Valproic Acid co-treated with the compound co-treated with 4-(5-benzo(1,3)dioxol-5-yl-4-pyridin-2-yl-1H-imidazol-2-yl)benzamide] results in increased expression of SOSTDC1 mRNA (PMID 27188386)
- [NOG protein co-treated with Valproic Acid co-treated with the compound co-treated with 4-(5-benzo(1,3)dioxol-5-yl-4-pyridin-2-yl-1H-imidazol-2-yl)benzamide] results in increased expression of SOWAHC mRNA (PMID 27188386)
- [NOG protein co-treated with Valproic Acid co-treated with the compound co-treated with 4-(5-benzo(1,3)dioxol-5-yl-4-pyridin-2-yl-1H-imidazol-2-yl)benzamide] results in increased expression of SOX10 mRNA (PMID 27188386)
- [NOG protein co-treated with Valproic Acid co-treated with the compound co-treated with 4-(5-benzo(1,3)dioxol-5-yl-4-pyridin-2-yl-1H-imidazol-2-yl)benzamide] results in increased expression of SOX8 mRNA (PMID 27188386)
- [NOG protein co-treated with Valproic Acid co-treated with the compound co-treated with 4-(5-benzo(1,3)dioxol-5-yl-4-pyridin-2-yl-1H-imidazol-2-yl)benzamide] results in increased expression of SP110 mRNA (PMID 27188386)
- [NOG protein co-treated with Valproic Acid co-treated with the compound co-treated with 4-(5-benzo(1,3)dioxol-5-yl-4-pyridin-2-yl-1H-imidazol-2-yl)benzamide] results in increased expression of SP140L mRNA (PMID 27188386)
- [NOG protein co-treated with Valproic Acid co-treated with the compound co-treated with 4-(5-benzo(1,3)dioxol-5-yl-4-pyridin-2-yl-1H-imidazol-2-yl)benzamide] results in increased expression of SP2-AS1 mRNA (PMID 27188386)
- [NOG protein co-treated with Valproic Acid co-treated with the compound co-treated with 4-(5-benzo(1,3)dioxol-5-yl-4-pyridin-2-yl-1H-imidazol-2-yl)benzamide] results in increased expression of SP6 mRNA (PMID 27188386)
- [NOG protein co-treated with Valproic Acid co-treated with the compound co-treated with 4-(5-benzo(1,3)dioxol-5-yl-4-pyridin-2-yl-1H-imidazol-2-yl)benzamide] results in increased expression of SPAG1 mRNA (PMID 27188386)
- [NOG protein co-treated with Valproic Acid co-treated with the compound co-treated with 4-(5-benzo(1,3)dioxol-5-yl-4-pyridin-2-yl-1H-imidazol-2-yl)benzamide] results in increased expression of SPATA13 mRNA (PMID 27188386)
- [NOG protein co-treated with Valproic Acid co-treated with the compound co-treated with 4-(5-benzo(1,3)dioxol-5-yl-4-pyridin-2-yl-1H-imidazol-2-yl)benzamide] results in increased expression of SPECC1 mRNA (PMID 27188386)
- [NOG protein co-treated with Valproic Acid co-treated with the compound co-treated with 4-(5-benzo(1,3)dioxol-5-yl-4-pyridin-2-yl-1H-imidazol-2-yl)benzamide] results in increased expression of SPEF2 mRNA (PMID 27188386)
- [NOG protein co-treated with Valproic Acid co-treated with the compound co-treated with 4-(5-benzo(1,3)dioxol-5-yl-4-pyridin-2-yl-1H-imidazol-2-yl)benzamide] results in increased expression of SPHK1 mRNA (PMID 27188386)
- [NOG protein co-treated with Valproic Acid co-treated with the compound co-treated with 4-(5-benzo(1,3)dioxol-5-yl-4-pyridin-2-yl-1H-imidazol-2-yl)benzamide] results in increased expression of SPINK1 mRNA (PMID 27188386)
- [NOG protein co-treated with Valproic Acid co-treated with the compound co-treated with 4-(5-benzo(1,3)dioxol-5-yl-4-pyridin-2-yl-1H-imidazol-2-yl)benzamide] results in increased expression of SPINK2 mRNA (PMID 27188386)
- [NOG protein co-treated with Valproic Acid co-treated with the compound co-treated with 4-(5-benzo(1,3)dioxol-5-yl-4-pyridin-2-yl-1H-imidazol-2-yl)benzamide] results in increased expression of SPINT1 mRNA (PMID 27188386)
- [NOG protein co-treated with Valproic Acid co-treated with the compound co-treated with 4-(5-benzo(1,3)dioxol-5-yl-4-pyridin-2-yl-1H-imidazol-2-yl)benzamide] results in increased expression of SPIRE1 mRNA (PMID 27188386)
- [NOG protein co-treated with Valproic Acid co-treated with the compound co-treated with 4-(5-benzo(1,3)dioxol-5-yl-4-pyridin-2-yl-1H-imidazol-2-yl)benzamide] results in increased expression of SPMIP8 mRNA (PMID 27188386)
- [NOG protein co-treated with Valproic Acid co-treated with the compound co-treated with 4-(5-benzo(1,3)dioxol-5-yl-4-pyridin-2-yl-1H-imidazol-2-yl)benzamide] results in increased expression of SPMIP9 mRNA (PMID 27188386)
- [NOG protein co-treated with Valproic Acid co-treated with the compound co-treated with 4-(5-benzo(1,3)dioxol-5-yl-4-pyridin-2-yl-1H-imidazol-2-yl)benzamide] results in increased expression of SPOCK1 mRNA (PMID 27188386)
- [NOG protein co-treated with Valproic Acid co-treated with the compound co-treated with 4-(5-benzo(1,3)dioxol-5-yl-4-pyridin-2-yl-1H-imidazol-2-yl)benzamide] results in increased expression of SPOCK3 mRNA (PMID 27188386)
- [NOG protein co-treated with Valproic Acid co-treated with the compound co-treated with 4-(5-benzo(1,3)dioxol-5-yl-4-pyridin-2-yl-1H-imidazol-2-yl)benzamide] results in increased expression of SPP1 mRNA (PMID 27188386)
- [NOG protein co-treated with Valproic Acid co-treated with the compound co-treated with 4-(5-benzo(1,3)dioxol-5-yl-4-pyridin-2-yl-1H-imidazol-2-yl)benzamide] results in increased expression of SPPL2A mRNA (PMID 27188386)
- [NOG protein co-treated with Valproic Acid co-treated with the compound co-treated with 4-(5-benzo(1,3)dioxol-5-yl-4-pyridin-2-yl-1H-imidazol-2-yl)benzamide] results in increased expression of SPRYD7 mRNA (PMID 27188386)
- [NOG protein co-treated with Valproic Acid co-treated with the compound co-treated with 4-(5-benzo(1,3)dioxol-5-yl-4-pyridin-2-yl-1H-imidazol-2-yl)benzamide] results in increased expression of SPSB4 mRNA (PMID 27188386)
- [NOG protein co-treated with Valproic Acid co-treated with the compound co-treated with 4-(5-benzo(1,3)dioxol-5-yl-4-pyridin-2-yl-1H-imidazol-2-yl)benzamide] results in increased expression of SPTLC3 mRNA (PMID 27188386)
- [NOG protein co-treated with Valproic Acid co-treated with the compound co-treated with 4-(5-benzo(1,3)dioxol-5-yl-4-pyridin-2-yl-1H-imidazol-2-yl)benzamide] results in increased expression of SPTSSB mRNA (PMID 27188386)
- [NOG protein co-treated with Valproic Acid co-treated with the compound co-treated with 4-(5-benzo(1,3)dioxol-5-yl-4-pyridin-2-yl-1H-imidazol-2-yl)benzamide] results in increased expression of SPX mRNA (PMID 27188386)
- [NOG protein co-treated with Valproic Acid co-treated with the compound co-treated with 4-(5-benzo(1,3)dioxol-5-yl-4-pyridin-2-yl-1H-imidazol-2-yl)benzamide] results in increased expression of SQOR mRNA (PMID 27188386)
- [NOG protein co-treated with Valproic Acid co-treated with the compound co-treated with 4-(5-benzo(1,3)dioxol-5-yl-4-pyridin-2-yl-1H-imidazol-2-yl)benzamide] results in increased expression of SRGAP1 mRNA (PMID 27188386)
- [NOG protein co-treated with Valproic Acid co-treated with the compound co-treated with 4-(5-benzo(1,3)dioxol-5-yl-4-pyridin-2-yl-1H-imidazol-2-yl)benzamide] results in increased expression of SRGAP2 mRNA (PMID 27188386)
- [NOG protein co-treated with Valproic Acid co-treated with the compound co-treated with 4-(5-benzo(1,3)dioxol-5-yl-4-pyridin-2-yl-1H-imidazol-2-yl)benzamide] results in increased expression of SRPX mRNA (PMID 27188386)
- [NOG protein co-treated with Valproic Acid co-treated with the compound co-treated with 4-(5-benzo(1,3)dioxol-5-yl-4-pyridin-2-yl-1H-imidazol-2-yl)benzamide] results in increased expression of SRRM4 mRNA (PMID 27188386)
- [NOG protein co-treated with Valproic Acid co-treated with the compound co-treated with 4-(5-benzo(1,3)dioxol-5-yl-4-pyridin-2-yl-1H-imidazol-2-yl)benzamide] results in increased expression of SRSF6 mRNA (PMID 27188386)
- [NOG protein co-treated with Valproic Acid co-treated with the compound co-treated with 4-(5-benzo(1,3)dioxol-5-yl-4-pyridin-2-yl-1H-imidazol-2-yl)benzamide] results in increased expression of SS18 mRNA (PMID 27188386)
- [NOG protein co-treated with Valproic Acid co-treated with the compound co-treated with 4-(5-benzo(1,3)dioxol-5-yl-4-pyridin-2-yl-1H-imidazol-2-yl)benzamide] results in increased expression of SSR1 mRNA (PMID 27188386)
- [NOG protein co-treated with Valproic Acid co-treated with the compound co-treated with 4-(5-benzo(1,3)dioxol-5-yl-4-pyridin-2-yl-1H-imidazol-2-yl)benzamide] results in increased expression of SSU72 mRNA (PMID 27188386)
- [NOG protein co-treated with Valproic Acid co-treated with the compound co-treated with 4-(5-benzo(1,3)dioxol-5-yl-4-pyridin-2-yl-1H-imidazol-2-yl)benzamide] results in increased expression of ST14 mRNA (PMID 27188386)
- [NOG protein co-treated with Valproic Acid co-treated with the compound co-treated with 4-(5-benzo(1,3)dioxol-5-yl-4-pyridin-2-yl-1H-imidazol-2-yl)benzamide] results in increased expression of ST6GALNAC3 mRNA (PMID 27188386)
- [NOG protein co-treated with Valproic Acid co-treated with the compound co-treated with 4-(5-benzo(1,3)dioxol-5-yl-4-pyridin-2-yl-1H-imidazol-2-yl)benzamide] results in increased expression of ST8SIA1 mRNA (PMID 27188386)
- [NOG protein co-treated with Valproic Acid co-treated with the compound co-treated with 4-(5-benzo(1,3)dioxol-5-yl-4-pyridin-2-yl-1H-imidazol-2-yl)benzamide] results in increased expression of ST8SIA3 mRNA (PMID 27188386)
- [NOG protein co-treated with Valproic Acid co-treated with the compound co-treated with 4-(5-benzo(1,3)dioxol-5-yl-4-pyridin-2-yl-1H-imidazol-2-yl)benzamide] results in increased expression of ST8SIA4 mRNA (PMID 27188386)
- [NOG protein co-treated with Valproic Acid co-treated with the compound co-treated with 4-(5-benzo(1,3)dioxol-5-yl-4-pyridin-2-yl-1H-imidazol-2-yl)benzamide] results in increased expression of STAM2 mRNA (PMID 27188386)
- [NOG protein co-treated with Valproic Acid co-treated with the compound co-treated with 4-(5-benzo(1,3)dioxol-5-yl-4-pyridin-2-yl-1H-imidazol-2-yl)benzamide] results in increased expression of STARD10 mRNA (PMID 27188386)
- [NOG protein co-treated with Valproic Acid co-treated with the compound co-treated with 4-(5-benzo(1,3)dioxol-5-yl-4-pyridin-2-yl-1H-imidazol-2-yl)benzamide] results in increased expression of STAT6 mRNA (PMID 27188386)
- [NOG protein co-treated with Valproic Acid co-treated with the compound co-treated with 4-(5-benzo(1,3)dioxol-5-yl-4-pyridin-2-yl-1H-imidazol-2-yl)benzamide] results in increased expression of STC1 mRNA (PMID 27188386)
- [NOG protein co-treated with Valproic Acid co-treated with the compound co-treated with 4-(5-benzo(1,3)dioxol-5-yl-4-pyridin-2-yl-1H-imidazol-2-yl)benzamide] results in increased expression of STEAP1B mRNA (PMID 27188386)
- [NOG protein co-treated with Valproic Acid co-treated with the compound co-treated with 4-(5-benzo(1,3)dioxol-5-yl-4-pyridin-2-yl-1H-imidazol-2-yl)benzamide] results in increased expression of STEAP1 mRNA (PMID 27188386)
- [NOG protein co-treated with Valproic Acid co-treated with the compound co-treated with 4-(5-benzo(1,3)dioxol-5-yl-4-pyridin-2-yl-1H-imidazol-2-yl)benzamide] results in increased expression of STEAP2 mRNA (PMID 27188386)
- [NOG protein co-treated with Valproic Acid co-treated with the compound co-treated with 4-(5-benzo(1,3)dioxol-5-yl-4-pyridin-2-yl-1H-imidazol-2-yl)benzamide] results in increased expression of STEAP3 mRNA (PMID 27188386)
- [NOG protein co-treated with Valproic Acid co-treated with the compound co-treated with 4-(5-benzo(1,3)dioxol-5-yl-4-pyridin-2-yl-1H-imidazol-2-yl)benzamide] results in increased expression of STK17A mRNA (PMID 27188386)
- [NOG protein co-treated with Valproic Acid co-treated with the compound co-treated with 4-(5-benzo(1,3)dioxol-5-yl-4-pyridin-2-yl-1H-imidazol-2-yl)benzamide] results in increased expression of STMN2 mRNA (PMID 27188386)
- [NOG protein co-treated with Valproic Acid co-treated with the compound co-treated with 4-(5-benzo(1,3)dioxol-5-yl-4-pyridin-2-yl-1H-imidazol-2-yl)benzamide] results in increased expression of STOML3 mRNA (PMID 27188386)
- [NOG protein co-treated with Valproic Acid co-treated with the compound co-treated with 4-(5-benzo(1,3)dioxol-5-yl-4-pyridin-2-yl-1H-imidazol-2-yl)benzamide] results in increased expression of STRA6 mRNA (PMID 27188386)
- [NOG protein co-treated with Valproic Acid co-treated with the compound co-treated with 4-(5-benzo(1,3)dioxol-5-yl-4-pyridin-2-yl-1H-imidazol-2-yl)benzamide] results in increased expression of STS mRNA (PMID 27188386)
- [NOG protein co-treated with Valproic Acid co-treated with the compound co-treated with 4-(5-benzo(1,3)dioxol-5-yl-4-pyridin-2-yl-1H-imidazol-2-yl)benzamide] results in increased expression of STT3B mRNA (PMID 27188386)
- [NOG protein co-treated with Valproic Acid co-treated with the compound co-treated with 4-(5-benzo(1,3)dioxol-5-yl-4-pyridin-2-yl-1H-imidazol-2-yl)benzamide] results in increased expression of STX17 mRNA (PMID 27188386)
- [NOG protein co-treated with Valproic Acid co-treated with the compound co-treated with 4-(5-benzo(1,3)dioxol-5-yl-4-pyridin-2-yl-1H-imidazol-2-yl)benzamide] results in increased expression of STXBP5L mRNA (PMID 27188386)
- [NOG protein co-treated with Valproic Acid co-treated with the compound co-treated with 4-(5-benzo(1,3)dioxol-5-yl-4-pyridin-2-yl-1H-imidazol-2-yl)benzamide] results in increased expression of STXBP6 mRNA (PMID 27188386)
- [NOG protein co-treated with Valproic Acid co-treated with the compound co-treated with 4-(5-benzo(1,3)dioxol-5-yl-4-pyridin-2-yl-1H-imidazol-2-yl)benzamide] results in increased expression of STYK1 mRNA (PMID 27188386)
- [NOG protein co-treated with Valproic Acid co-treated with the compound co-treated with 4-(5-benzo(1,3)dioxol-5-yl-4-pyridin-2-yl-1H-imidazol-2-yl)benzamide] results in increased expression of SUCLG1 mRNA (PMID 27188386)
- [NOG protein co-treated with Valproic Acid co-treated with the compound co-treated with 4-(5-benzo(1,3)dioxol-5-yl-4-pyridin-2-yl-1H-imidazol-2-yl)benzamide] results in increased expression of SULT1A1 mRNA (PMID 27188386)
- [NOG protein co-treated with Valproic Acid co-treated with the compound co-treated with 4-(5-benzo(1,3)dioxol-5-yl-4-pyridin-2-yl-1H-imidazol-2-yl)benzamide] results in increased expression of SULT1C2 mRNA (PMID 27188386)
- [NOG protein co-treated with Valproic Acid co-treated with the compound co-treated with 4-(5-benzo(1,3)dioxol-5-yl-4-pyridin-2-yl-1H-imidazol-2-yl)benzamide] results in increased expression of SUMF1 mRNA (PMID 27188386)
- [NOG protein co-treated with Valproic Acid co-treated with the compound co-treated with 4-(5-benzo(1,3)dioxol-5-yl-4-pyridin-2-yl-1H-imidazol-2-yl)benzamide] results in increased expression of SUSD3 mRNA (PMID 27188386)
- [NOG protein co-treated with Valproic Acid co-treated with the compound co-treated with 4-(5-benzo(1,3)dioxol-5-yl-4-pyridin-2-yl-1H-imidazol-2-yl)benzamide] results in increased expression of SVEP1 mRNA (PMID 27188386)
- [NOG protein co-treated with Valproic Acid co-treated with the compound co-treated with 4-(5-benzo(1,3)dioxol-5-yl-4-pyridin-2-yl-1H-imidazol-2-yl)benzamide] results in increased expression of SVIP mRNA (PMID 27188386)
- [NOG protein co-treated with Valproic Acid co-treated with the compound co-treated with 4-(5-benzo(1,3)dioxol-5-yl-4-pyridin-2-yl-1H-imidazol-2-yl)benzamide] results in increased expression of SWAP70 mRNA (PMID 27188386)
- [NOG protein co-treated with Valproic Acid co-treated with the compound co-treated with 4-(5-benzo(1,3)dioxol-5-yl-4-pyridin-2-yl-1H-imidazol-2-yl)benzamide] results in increased expression of SYBU mRNA (PMID 27188386)
- [NOG protein co-treated with Valproic Acid co-treated with the compound co-treated with 4-(5-benzo(1,3)dioxol-5-yl-4-pyridin-2-yl-1H-imidazol-2-yl)benzamide] results in increased expression of SYDE2 mRNA (PMID 27188386)
- [NOG protein co-treated with Valproic Acid co-treated with the compound co-treated with 4-(5-benzo(1,3)dioxol-5-yl-4-pyridin-2-yl-1H-imidazol-2-yl)benzamide] results in increased expression of SYK mRNA (PMID 27188386)
- [NOG protein co-treated with Valproic Acid co-treated with the compound co-treated with 4-(5-benzo(1,3)dioxol-5-yl-4-pyridin-2-yl-1H-imidazol-2-yl)benzamide] results in increased expression of SYNE1 mRNA (PMID 27188386)
- [NOG protein co-treated with Valproic Acid co-treated with the compound co-treated with 4-(5-benzo(1,3)dioxol-5-yl-4-pyridin-2-yl-1H-imidazol-2-yl)benzamide] results in increased expression of SYNE3 mRNA (PMID 27188386)
- [NOG protein co-treated with Valproic Acid co-treated with the compound co-treated with 4-(5-benzo(1,3)dioxol-5-yl-4-pyridin-2-yl-1H-imidazol-2-yl)benzamide] results in increased expression of SYNJ1 mRNA (PMID 27188386)
- [NOG protein co-treated with Valproic Acid co-treated with the compound co-treated with 4-(5-benzo(1,3)dioxol-5-yl-4-pyridin-2-yl-1H-imidazol-2-yl)benzamide] results in increased expression of SYNJ2 mRNA (PMID 27188386)
- [NOG protein co-treated with Valproic Acid co-treated with the compound co-treated with 4-(5-benzo(1,3)dioxol-5-yl-4-pyridin-2-yl-1H-imidazol-2-yl)benzamide] results in increased expression of SYNPO mRNA (PMID 27188386)
- [NOG protein co-treated with Valproic Acid co-treated with the compound co-treated with 4-(5-benzo(1,3)dioxol-5-yl-4-pyridin-2-yl-1H-imidazol-2-yl)benzamide] results in increased expression of SYNPR mRNA (PMID 27188386)
- [NOG protein co-treated with Valproic Acid co-treated with the compound co-treated with 4-(5-benzo(1,3)dioxol-5-yl-4-pyridin-2-yl-1H-imidazol-2-yl)benzamide] results in increased expression of SYT13 mRNA (PMID 27188386)
- [NOG protein co-treated with Valproic Acid co-treated with the compound co-treated with 4-(5-benzo(1,3)dioxol-5-yl-4-pyridin-2-yl-1H-imidazol-2-yl)benzamide] results in increased expression of SYT14 mRNA (PMID 27188386)
- [NOG protein co-treated with Valproic Acid co-treated with the compound co-treated with 4-(5-benzo(1,3)dioxol-5-yl-4-pyridin-2-yl-1H-imidazol-2-yl)benzamide] results in increased expression of SYT4 mRNA (PMID 27188386)
- [NOG protein co-treated with Valproic Acid co-treated with the compound co-treated with 4-(5-benzo(1,3)dioxol-5-yl-4-pyridin-2-yl-1H-imidazol-2-yl)benzamide] results in increased expression of SYT7 mRNA (PMID 27188386)
- [NOG protein co-treated with Valproic Acid co-treated with the compound co-treated with 4-(5-benzo(1,3)dioxol-5-yl-4-pyridin-2-yl-1H-imidazol-2-yl)benzamide] results in increased expression of SYTL4 mRNA (PMID 27188386)
- [NOG protein co-treated with Valproic Acid co-treated with the compound co-treated with 4-(5-benzo(1,3)dioxol-5-yl-4-pyridin-2-yl-1H-imidazol-2-yl)benzamide] results in increased expression of TAC3 mRNA (PMID 27188386)
- [NOG protein co-treated with Valproic Acid co-treated with the compound co-treated with 4-(5-benzo(1,3)dioxol-5-yl-4-pyridin-2-yl-1H-imidazol-2-yl)benzamide] results in increased expression of TACC1 mRNA (PMID 27188386)
- [NOG protein co-treated with Valproic Acid co-treated with the compound co-treated with 4-(5-benzo(1,3)dioxol-5-yl-4-pyridin-2-yl-1H-imidazol-2-yl)benzamide] results in increased expression of TACSTD2 mRNA (PMID 27188386)
- [NOG protein co-treated with Valproic Acid co-treated with the compound co-treated with 4-(5-benzo(1,3)dioxol-5-yl-4-pyridin-2-yl-1H-imidazol-2-yl)benzamide] results in increased expression of TAF1D mRNA (PMID 27188386)
- [NOG protein co-treated with Valproic Acid co-treated with the compound co-treated with 4-(5-benzo(1,3)dioxol-5-yl-4-pyridin-2-yl-1H-imidazol-2-yl)benzamide] results in increased expression of TAFA2 mRNA (PMID 27188386)
- [NOG protein co-treated with Valproic Acid co-treated with the compound co-treated with 4-(5-benzo(1,3)dioxol-5-yl-4-pyridin-2-yl-1H-imidazol-2-yl)benzamide] results in increased expression of TAFA4 mRNA (PMID 27188386)
- [NOG protein co-treated with Valproic Acid co-treated with the compound co-treated with 4-(5-benzo(1,3)dioxol-5-yl-4-pyridin-2-yl-1H-imidazol-2-yl)benzamide] results in increased expression of TAGLN2 mRNA (PMID 27188386)
- [NOG protein co-treated with Valproic Acid co-treated with the compound co-treated with 4-(5-benzo(1,3)dioxol-5-yl-4-pyridin-2-yl-1H-imidazol-2-yl)benzamide] results in increased expression of TALDO1 mRNA (PMID 27188386)
- [NOG protein co-treated with Valproic Acid co-treated with the compound co-treated with 4-(5-benzo(1,3)dioxol-5-yl-4-pyridin-2-yl-1H-imidazol-2-yl)benzamide] results in increased expression of TANC1 mRNA (PMID 27188386)
- [NOG protein co-treated with Valproic Acid co-treated with the compound co-treated with 4-(5-benzo(1,3)dioxol-5-yl-4-pyridin-2-yl-1H-imidazol-2-yl)benzamide] results in increased expression of TANC2 mRNA (PMID 27188386)
- [NOG protein co-treated with Valproic Acid co-treated with the compound co-treated with 4-(5-benzo(1,3)dioxol-5-yl-4-pyridin-2-yl-1H-imidazol-2-yl)benzamide] results in increased expression of TAOK3 mRNA (PMID 27188386)
- [NOG protein co-treated with Valproic Acid co-treated with the compound co-treated with 4-(5-benzo(1,3)dioxol-5-yl-4-pyridin-2-yl-1H-imidazol-2-yl)benzamide] results in increased expression of TARS1 mRNA (PMID 27188386)
- [NOG protein co-treated with Valproic Acid co-treated with the compound co-treated with 4-(5-benzo(1,3)dioxol-5-yl-4-pyridin-2-yl-1H-imidazol-2-yl)benzamide] results in increased expression of TASP1 mRNA (PMID 27188386)
- [NOG protein co-treated with Valproic Acid co-treated with the compound co-treated with 4-(5-benzo(1,3)dioxol-5-yl-4-pyridin-2-yl-1H-imidazol-2-yl)benzamide] results in increased expression of TBC1D1 mRNA (PMID 27188386)
- [NOG protein co-treated with Valproic Acid co-treated with the compound co-treated with 4-(5-benzo(1,3)dioxol-5-yl-4-pyridin-2-yl-1H-imidazol-2-yl)benzamide] results in increased expression of TBC1D2 mRNA (PMID 27188386)
- [NOG protein co-treated with Valproic Acid co-treated with the compound co-treated with 4-(5-benzo(1,3)dioxol-5-yl-4-pyridin-2-yl-1H-imidazol-2-yl)benzamide] results in increased expression of TBC1D4 mRNA (PMID 27188386)
- [NOG protein co-treated with Valproic Acid co-treated with the compound co-treated with 4-(5-benzo(1,3)dioxol-5-yl-4-pyridin-2-yl-1H-imidazol-2-yl)benzamide] results in increased expression of TBC1D8B mRNA (PMID 27188386)
- [NOG protein co-treated with Valproic Acid co-treated with the compound co-treated with 4-(5-benzo(1,3)dioxol-5-yl-4-pyridin-2-yl-1H-imidazol-2-yl)benzamide] results in increased expression of TBX15 mRNA (PMID 27188386)
- [NOG protein co-treated with Valproic Acid co-treated with the compound co-treated with 4-(5-benzo(1,3)dioxol-5-yl-4-pyridin-2-yl-1H-imidazol-2-yl)benzamide] results in increased expression of TBX2 mRNA (PMID 27188386)
- [NOG protein co-treated with Valproic Acid co-treated with the compound co-treated with 4-(5-benzo(1,3)dioxol-5-yl-4-pyridin-2-yl-1H-imidazol-2-yl)benzamide] results in increased expression of TBX3 mRNA (PMID 27188386)
- [NOG protein co-treated with Valproic Acid co-treated with the compound co-treated with 4-(5-benzo(1,3)dioxol-5-yl-4-pyridin-2-yl-1H-imidazol-2-yl)benzamide] results in increased expression of TC2N mRNA (PMID 27188386)
- [NOG protein co-treated with Valproic Acid co-treated with the compound co-treated with 4-(5-benzo(1,3)dioxol-5-yl-4-pyridin-2-yl-1H-imidazol-2-yl)benzamide] results in increased expression of TCEAL2 mRNA (PMID 27188386)
- [NOG protein co-treated with Valproic Acid co-treated with the compound co-treated with 4-(5-benzo(1,3)dioxol-5-yl-4-pyridin-2-yl-1H-imidazol-2-yl)benzamide] results in increased expression of TCEAL7 mRNA (PMID 27188386)
- [NOG protein co-treated with Valproic Acid co-treated with the compound co-treated with 4-(5-benzo(1,3)dioxol-5-yl-4-pyridin-2-yl-1H-imidazol-2-yl)benzamide] results in increased expression of TCERG1L mRNA (PMID 27188386)
- [NOG protein co-treated with Valproic Acid co-treated with the compound co-treated with 4-(5-benzo(1,3)dioxol-5-yl-4-pyridin-2-yl-1H-imidazol-2-yl)benzamide] results in increased expression of TCF15 mRNA (PMID 27188386)
- [NOG protein co-treated with Valproic Acid co-treated with the compound co-treated with 4-(5-benzo(1,3)dioxol-5-yl-4-pyridin-2-yl-1H-imidazol-2-yl)benzamide] results in increased expression of TCF19 mRNA (PMID 27188386)
- [NOG protein co-treated with Valproic Acid co-treated with the compound co-treated with 4-(5-benzo(1,3)dioxol-5-yl-4-pyridin-2-yl-1H-imidazol-2-yl)benzamide] results in increased expression of TCP11L1 mRNA (PMID 27188386)
- [NOG protein co-treated with Valproic Acid co-treated with the compound co-treated with 4-(5-benzo(1,3)dioxol-5-yl-4-pyridin-2-yl-1H-imidazol-2-yl)benzamide] results in increased expression of TDH mRNA (PMID 27188386)
- [NOG protein co-treated with Valproic Acid co-treated with the compound co-treated with 4-(5-benzo(1,3)dioxol-5-yl-4-pyridin-2-yl-1H-imidazol-2-yl)benzamide] results in increased expression of TDRD5 mRNA (PMID 27188386)
- [NOG protein co-treated with Valproic Acid co-treated with the compound co-treated with 4-(5-benzo(1,3)dioxol-5-yl-4-pyridin-2-yl-1H-imidazol-2-yl)benzamide] results in increased expression of TDRD6 mRNA (PMID 27188386)
- [NOG protein co-treated with Valproic Acid co-treated with the compound co-treated with 4-(5-benzo(1,3)dioxol-5-yl-4-pyridin-2-yl-1H-imidazol-2-yl)benzamide] results in increased expression of TDRP mRNA (PMID 27188386)
- [NOG protein co-treated with Valproic Acid co-treated with the compound co-treated with 4-(5-benzo(1,3)dioxol-5-yl-4-pyridin-2-yl-1H-imidazol-2-yl)benzamide] results in increased expression of TENM1 mRNA (PMID 27188386)
- [NOG protein co-treated with Valproic Acid co-treated with the compound co-treated with 4-(5-benzo(1,3)dioxol-5-yl-4-pyridin-2-yl-1H-imidazol-2-yl)benzamide] results in increased expression of TENM2 mRNA (PMID 27188386)
- [NOG protein co-treated with Valproic Acid co-treated with the compound co-treated with 4-(5-benzo(1,3)dioxol-5-yl-4-pyridin-2-yl-1H-imidazol-2-yl)benzamide] results in increased expression of TENM4 mRNA (PMID 27188386)
- [NOG protein co-treated with Valproic Acid co-treated with the compound co-treated with 4-(5-benzo(1,3)dioxol-5-yl-4-pyridin-2-yl-1H-imidazol-2-yl)benzamide] results in increased expression of TENT5C mRNA (PMID 27188386)
- [NOG protein co-treated with Valproic Acid co-treated with the compound co-treated with 4-(5-benzo(1,3)dioxol-5-yl-4-pyridin-2-yl-1H-imidazol-2-yl)benzamide] results in increased expression of TESC mRNA (PMID 27188386)

Compound: dorsomorphin (MeSH C516138)
